MNXR129948: sphingosine N-acyltransferase

Reaction: sphing-4-enine (MNXM1364421) + docosanoyl-CoA (MNXM726559) = N-Behenoyl-D-sphingosine (MNXM168512) + CoA (MNXM727276)
Not balanced or not checked.
Compounds:
- sphing-4-enine (MNXM1364421; chebi:57756), C18H38NO2, charge 1, SMILES CCCCCCCCCCCCC/C=C/[C@@H](O)[C@@H]([NH3+])CO
- docosanoyl-CoA (MNXM726559; chebi:65059), C43H74N7O17P3S, charge -4, SMILES CCCCCCCCCCCCCCCCCCCCCC(=O)SCCNC(=O)CCNC(=O)[C@H](O)C(C)(C)COP(=O)([O-])OP(=O)([O-])OC[C@H]1O[C@@H](N2C=NC3=C2N=CN=C3N)[C@H](O)[C@@H]1OP(=O)([O-])[O-]
- N-Behenoyl-D-sphingosine (MNXM168512; sabiorkM:25618)
- CoA (MNXM727276; chebi:57287), C21H32N7O16P3S, charge -4, SMILES CC(C)(COP(=O)([O-])OP(=O)([O-])OC[C@H]1O[C@@H](N2C=NC3=C2N=CN=C3N)[C@H](O)[C@@H]1OP(=O)([O-])[O-])[C@@H](O)C(=O)NCCC(=O)NCCS
EC numbers: 2.3.1.24 (sphingosine N-acyltransferase)

The same reaction in each source database:
- SABIO-RK 10686: Behenoyl-CoA + D-Sphingosine = Coenzyme A + N-Behenoyl-D-sphingosine
